tBID structure and mechanism of action
Molecular Basis of the Interaction between Proapoptotic Truncated BID (tBID) Protein and Mitochondrial Carrier Homologue 2 (MTCH2) Protein. Chen Katz, et al. J Biol Chem. 2012 Apr 27;287(18):15016-15023. PMC3340256, FIGURE 1

tBID structure and mechanism of action. Death signals mediated by the death receptors Fas/TNF activate caspase-8, which cleaves BID at the N terminus and forms a truncated active BID fragment (tBID). tBID is recruited by MTCH2 to the mitochondria, enabling it to induce activation of Bax/Bak. The activation of Bax/Bak leads to cytochrome c release, resulting in an apoptotic response.

Text mining of the figure suggests these Homo sapiens genes: BID, TNF, MTCH2
